mitogen-activated protein kinase kinase kinase kinase 1
KEGG ortholog K04408
Symbol: MAP4K1, HPK1
EC: 2.7.11.1

Pathways:
  MAPK signaling pathway (map04010)

Functional classification:
  KEGG Orthology (KO) > Brite Hierarchies > Protein families: metabolism > Protein kinases
  Enzymes > 2. Transferases > 2.7  Transferring phosphorus-containing groups > 2.7.11  Protein-serine/threonine kinases > 2.7.11.1  non-specific serine/threonine protein kinase
  Protein kinases > Serine/threonine kinases: STE group > STE20 family

Genes in model organisms:
  Homo sapiens (human): MAP4K1
  Mus musculus (house mouse): Map4k1
  Rattus norvegicus (rat): Map4k1

References:
  Hu MC et al. Human HPK1, a novel human hematopoietic progenitor kinase that activates the JNK/SAPK kinase cascade. Genes Dev 10:2251-64 (1996) PMID:8824585
